glutamate-1-semialdehyde 2,1-aminomutase
Rhea reaction RHEA:14265 (part 3 of 3)

Enzyme classification: EC 5.4.3.8, glutamate-1-semialdehyde 2,1-aminomutase
Equation: (S)-4-amino-5-oxopentanoate = 5-aminolevulinate
Participants:
- (S)-4-amino-5-oxopentanoate [(S)-4-amino-5-oxopentanoic acid zwitterion]: CHEBI:57501; formula C5H9NO3, charge 0; SMILES [NH3+][C@H](C=O)CCC(=O)[O-]
- 5-aminolevulinate [5-ammoniolevulinate]: CHEBI:356416; formula C5H9NO3, charge 0; SMILES [NH3+]CC(=O)CCC(=O)[O-]
Reaction SMILES (left to right): [H]C(=O)[C@@H]([NH3+])CCC(=O)[O-]>>[NH3+]CC(=O)CCC(=O)[O-]
Status: approved, chemically balanced.
Gene Ontology function: GO:0042286 glutamate-1-semialdehyde 2,1-aminomutase activity
Cross-references: EcoCyc GSAAMINOTRANS-RXN; MetaCyc GSAAMINOTRANS-RXN; M-CSA M0195; KEGG R02272

- Prochlorococcus marinus (strain MIT 9215): hemL, Glutamate-1-semialdehyde 2,1-aminomutase (A8G3J9; by sequence model)
- Prochlorococcus marinus (strain MIT 9301): hemL, Glutamate-1-semialdehyde 2,1-aminomutase (A3PBK8; by sequence model)
- Prochlorococcus marinus (strain MIT 9303): hemL, Glutamate-1-semialdehyde 2,1-aminomutase (A2C7I7; by sequence model)
- Prochlorococcus marinus (strain MIT 9312): hemL, Glutamate-1-semialdehyde 2,1-aminomutase (Q31C50; by sequence model)
- Prochlorococcus marinus (strain MIT 9313): hemL, Glutamate-1-semialdehyde 2,1-aminomutase (Q7V677; by sequence model)
- Prochlorococcus marinus (strain MIT 9515): hemL, Glutamate-1-semialdehyde 2,1-aminomutase (A2BVE5; by sequence model)
- Prochlorococcus marinus (strain NATL1A): hemL, Glutamate-1-semialdehyde 2,1-aminomutase (A2C0U2; by sequence model)
- Prochlorococcus marinus (strain NATL2A): hemL, Glutamate-1-semialdehyde 2,1-aminomutase (Q46GT9; by sequence model)
- Prochlorococcus marinus (strain SARG / CCMP1375 / SS120): hemL, Glutamate-1-semialdehyde 2,1-aminomutase (Q7VDA1; by sequence model)
- Prochlorococcus marinus subsp. pastoris (strain CCMP1986 / NIES-2087 / MED4): hemL, Glutamate-1-semialdehyde 2,1-aminomutase (Q7V2J3; by sequence model)
- Propionibacterium freudenreichii subsp. freudenreichii: hemL, Glutamate-1-semialdehyde 2,1-aminomutase (Q06774)
- Prosthecochloris aestuarii (strain DSM 271 / SK 413): hemL, Glutamate-1-semialdehyde 2,1-aminomutase (B4S3Q6; by sequence model)
- Proteus mirabilis (strain HI4320): hemL, Glutamate-1-semialdehyde 2,1-aminomutase (B4EUE1; by sequence model)
- Protochlamydia amoebophila (strain UWE25): hemL, Glutamate-1-semialdehyde 2,1-aminomutase (Q6MAC7; by sequence model)
- Pseudarthrobacter chlorophenolicus (strain ATCC 700700 / DSM 12829 / CIP 107037 / JCM 12360 / KCTC 9906 / NCIMB 13794 / A6) (Arthrobacter chlorophenolicus): hemL, Glutamate-1-semialdehyde 2,1-aminomutase (B8HBR2; by sequence model)
- Pseudoalteromonas atlantica (strain T6c / ATCC BAA-1087): hemL, Glutamate-1-semialdehyde 2,1-aminomutase (Q15YL3; by sequence model)
- Pseudoalteromonas translucida (strain TAC 125): hemL, Glutamate-1-semialdehyde 2,1-aminomutase (Q3IHS1; by sequence model)
- Pseudomonas aeruginosa (strain ATCC 15692 / DSM 22644 / CIP 104116 / JCM 14847 / LMG 12228 / 1C / PRS 101 / PAO1): hemL, Glutamate-1-semialdehyde 2,1-aminomutase (P48247)
- Pseudomonas aeruginosa (strain LESB58): hemL, Glutamate-1-semialdehyde 2,1-aminomutase (B7V9D9; by sequence model)
- Pseudomonas aeruginosa (strain UCBPP-PA14): hemL, Glutamate-1-semialdehyde 2,1-aminomutase (Q02SE5; by sequence model)
- Pseudomonas entomophila (strain DSM 28517 / CCUG 61470 / CECT 7985 / L48): hemL, Glutamate-1-semialdehyde 2,1-aminomutase (Q1I4H5; by sequence model)
- Pseudomonas fluorescens (strain ATCC BAA-477 / NRRL B-23932 / Pf-5): hemL, Glutamate-1-semialdehyde 2,1-aminomutase (Q4K5I6; by sequence model)
- Pseudomonas fluorescens (strain Pf0-1): hemL, Glutamate-1-semialdehyde 2,1-aminomutase (Q3K6C0; by sequence model)
- Pseudomonas fluorescens (strain SBW25): hemL, Glutamate-1-semialdehyde 2,1-aminomutase (C3K2K3; by sequence model)
- Pseudomonas paraeruginosa (strain DSM 24068 / PA7) (Pseudomonas aeruginosa (strain PA7)): hemL, Glutamate-1-semialdehyde 2,1-aminomutase (A6V0D2; by sequence model)
- Pseudomonas putida (strain ATCC 47054 / DSM 6125 / CFBP 8728 / NCIMB 11950 / KT2440): hemL, Glutamate-1-semialdehyde 2,1-aminomutase (Q88DP0; by sequence model)
- Pseudomonas putida (strain ATCC 700007 / DSM 6899 / JCM 31910 / BCRC 17059 / LMG 24140 / F1): hemL, Glutamate-1-semialdehyde 2,1-aminomutase (A5W9H0; by sequence model)
- Pseudomonas putida (strain GB-1): hemL, Glutamate-1-semialdehyde 2,1-aminomutase (B0KJV9; by sequence model)
- Pseudomonas putida (strain W619): hemL, Glutamate-1-semialdehyde 2,1-aminomutase (B1J1Y6; by sequence model)
- Pseudomonas savastanoi pv. phaseolicola (strain 1448A / Race 6) (Pseudomonas syringae pv. phaseolicola (strain 1448A / Race 6)): hemL, Glutamate-1-semialdehyde 2,1-aminomutase (Q48DP1; by sequence model)
- Pseudomonas syringae pv. syringae (strain B728a): hemL, Glutamate-1-semialdehyde 2,1-aminomutase (Q4ZNA0; by sequence model)
- Pseudomonas syringae pv. tomato (strain ATCC BAA-871 / DC3000): hemL, Glutamate-1-semialdehyde 2,1-aminomutase (Q87VY5; by sequence model)
- Psychrobacter arcticus (strain DSM 17307 / VKM B-2377 / 273-4): hemL, Glutamate-1-semialdehyde 2,1-aminomutase (Q4FVC4; by sequence model)
- Psychrobacter cryohalolentis (strain ATCC BAA-1226 / DSM 17306 / VKM B-2378 / K5): hemL, Glutamate-1-semialdehyde 2,1-aminomutase (Q1QEE8; by sequence model)
- Psychrobacter sp. (strain PRwf-1): hemL, Glutamate-1-semialdehyde 2,1-aminomutase (A5WC94; by sequence model)
- Psychromonas ingrahamii (strain DSM 17664 / CCUG 51855 / 37): hemL, Glutamate-1-semialdehyde 2,1-aminomutase (A1ST92; by sequence model)
- Pyrobaculum aerophilum (strain ATCC 51768 / DSM 7523 / JCM 9630 / CIP 104966 / NBRC 100827 / IM2): hemL, Glutamate-1-semialdehyde 2,1-aminomutase (Q8ZYW1; by sequence model)
- Pyrobaculum arsenaticum (strain DSM 13514 / JCM 11321 / PZ6): hemL, Glutamate-1-semialdehyde 2,1-aminomutase (A4WN33; by sequence model)
- Pyrobaculum calidifontis (strain DSM 21063 / JCM 11548 / VA1): hemL, Glutamate-1-semialdehyde 2,1-aminomutase (A3MWW7; by sequence model)
- Pyrobaculum islandicum (strain DSM 4184 / JCM 9189 / GEO3): hemL, Glutamate-1-semialdehyde 2,1-aminomutase (A1RQR5; by sequence model)
- Pyrobaculum neutrophilum (strain DSM 2338 / JCM 9278 / NBRC 100436 / V24Sta) (Thermoproteus neutrophilus): hemL, Glutamate-1-semialdehyde 2,1-aminomutase (B1YBL3; by sequence model)
- Ralstonia nicotianae (strain ATCC BAA-1114 / GMI1000) (Ralstonia solanacearum): hemL, Glutamate-1-semialdehyde 2,1-aminomutase (Q8Y1M4; by sequence model)
- Ralstonia pickettii (strain 12J): hemL, Glutamate-1-semialdehyde 2,1-aminomutase (B2U6Q7; by sequence model)
- Renibacterium salmoninarum (strain ATCC 33209 / DSM 20767 / JCM 11484 / NBRC 15589 / NCIMB 2235): hemL, Glutamate-1-semialdehyde 2,1-aminomutase (A9WPI0; by sequence model)
- Rhodococcus erythropolis (strain PR4 / NBRC 100887): hemL, Glutamate-1-semialdehyde 2,1-aminomutase (C0ZUX9; by sequence model)
- Rhodococcus jostii (strain RHA1): hemL, Glutamate-1-semialdehyde 2,1-aminomutase (Q0SF42; by sequence model)
- Rhodococcus opacus (strain B4): hemL, Glutamate-1-semialdehyde 2,1-aminomutase (C1AZ30; by sequence model)
- Rhodopirellula baltica (strain DSM 10527 / NCIMB 13988 / SH1): hemL, Glutamate-1-semialdehyde 2,1-aminomutase (Q7UPM9; by sequence model)
- Rippkaea orientalis (strain PCC 8801 / RF-1) (Cyanothece sp. (strain PCC 8801)): hemL, Glutamate-1-semialdehyde 2,1-aminomutase (B7K2I1; by sequence model)
- Roseiflexus castenholzii (strain DSM 13941 / HLO8): hemL, Glutamate-1-semialdehyde 2,1-aminomutase (A7NKV1; by sequence model)
- Roseiflexus sp. (strain RS-1): hemL, Glutamate-1-semialdehyde 2,1-aminomutase (A5UU40; by sequence model)
- Rubrobacter xylanophilus (strain DSM 9941 / JCM 11954 / NBRC 16129 / PRD-1): hemL, Glutamate-1-semialdehyde 2,1-aminomutase (Q1AUK6; by sequence model)
- Ruminiclostridium cellulolyticum (strain ATCC 35319 / DSM 5812 / JCM 6584 / H10) (Clostridium cellulolyticum): hemL, Glutamate-1-semialdehyde 2,1-aminomutase (B8I0R1; by sequence model)
- Ruthia magnifica subsp. Calyptogena magnifica: hemL, Glutamate-1-semialdehyde 2,1-aminomutase (A1AVQ1; by sequence model)
- Saccharolobus islandicus (strain L.S.2.15 / Lassen #1) (Sulfolobus islandicus): hemL, Glutamate-1-semialdehyde 2,1-aminomutase (C3MJ22; by sequence model)
- Saccharolobus islandicus (strain M.14.25 / Kamchatka #1) (Sulfolobus islandicus): hemL, Glutamate-1-semialdehyde 2,1-aminomutase (C3MYE0; by sequence model)
- Saccharolobus islandicus (strain M.16.27) (Sulfolobus islandicus): hemL, Glutamate-1-semialdehyde 2,1-aminomutase (C3MZR9; by sequence model)
- Saccharolobus islandicus (strain M.16.4 / Kamchatka #3) (Sulfolobus islandicus): hemL, Glutamate-1-semialdehyde 2,1-aminomutase (C4KJ00; by sequence model)
- Saccharolobus islandicus (strain Y.G.57.14 / Yellowstone #1) (Sulfolobus islandicus): hemL, Glutamate-1-semialdehyde 2,1-aminomutase (C3N842; by sequence model)
- Saccharolobus islandicus (strain Y.N.15.51 / Yellowstone #2) (Sulfolobus islandicus): hemL, Glutamate-1-semialdehyde 2,1-aminomutase (C3NF69; by sequence model)
- Saccharophagus degradans (strain 2-40 / ATCC 43961 / DSM 17024): hemL, Glutamate-1-semialdehyde 2,1-aminomutase (Q21MJ0; by sequence model)
- Saccharopolyspora erythraea (strain ATCC 11635 / DSM 40517 / JCM 4748 / NBRC 13426 / NCIMB 8594 / NRRL 2338): hemL, Glutamate-1-semialdehyde 2,1-aminomutase (A4FPX3; by sequence model)
- Salinibacter ruber (strain DSM 13855 / M31): hemL, Glutamate-1-semialdehyde 2,1-aminomutase (Q2S1S3; by sequence model)
- Salinispora arenicola (strain CNS-205): hemL, Glutamate-1-semialdehyde 2,1-aminomutase (A8M6S5; by sequence model)
- Salinispora tropica (strain ATCC BAA-916 / DSM 44818 / JCM 13857 / NBRC 105044 / CNB-440): hemL, Glutamate-1-semialdehyde 2,1-aminomutase (A4XC73; by sequence model)
- Salmonella agona (strain SL483): hemL, Glutamate-1-semialdehyde 2,1-aminomutase (B5F8R5; by sequence model)
- Salmonella arizonae (strain ATCC BAA-731 / CDC346-86 / RSK2980): hemL, Glutamate-1-semialdehyde 2,1-aminomutase (A9MPK7; by sequence model)
- Salmonella choleraesuis (strain SC-B67): hemL, Glutamate-1-semialdehyde 2,1-aminomutase (Q57T53; by sequence model)
- Salmonella dublin (strain CT_02021853): hemL, Glutamate-1-semialdehyde 2,1-aminomutase (B5FJ01; by sequence model)
- Salmonella enteritidis PT4 (strain P125109): hemL, Glutamate-1-semialdehyde 2,1-aminomutase (B5R3G6; by sequence model)
- Salmonella gallinarum (strain 287/91 / NCTC 13346): hemL, Glutamate-1-semialdehyde 2,1-aminomutase (B5RHE0; by sequence model)
- Salmonella heidelberg (strain SL476): hemL, Glutamate-1-semialdehyde 2,1-aminomutase (B4TK30; by sequence model)
- Salmonella newport (strain SL254): hemL, Glutamate-1-semialdehyde 2,1-aminomutase (B4SUY4; by sequence model)
- Salmonella paratyphi A (strain AKU_12601): hemL, Glutamate-1-semialdehyde 2,1-aminomutase (B5BL82; by sequence model)
- Salmonella paratyphi A (strain ATCC 9150 / SARB42): hemL, Glutamate-1-semialdehyde 2,1-aminomutase (Q5PD43; by sequence model)
- Salmonella paratyphi B (strain ATCC BAA-1250 / SPB7): hemL, Glutamate-1-semialdehyde 2,1-aminomutase (A9N0P9; by sequence model)
- Salmonella paratyphi C (strain RKS4594): hemL, Glutamate-1-semialdehyde 2,1-aminomutase (C0Q5R5; by sequence model)
- Salmonella schwarzengrund (strain CVM19633): hemL, Glutamate-1-semialdehyde 2,1-aminomutase (B4TXQ6; by sequence model)
- Salmonella typhi: hemL, Glutamate-1-semialdehyde 2,1-aminomutase (Q8Z9B4; by sequence model)
- Salmonella typhimurium (strain LT2 / SGSC1412 / ATCC 700720): hemL, Glutamate-1-semialdehyde 2,1-aminomutase (P0CL07)
- Salmonella typhimurium (strain SL1344): hemL, Glutamate-1-semialdehyde 2,1-aminomutase (E1W874)
- Serratia proteamaculans (strain 568): hemL, Glutamate-1-semialdehyde 2,1-aminomutase (A8G9U7; by sequence model)
- Shewanella amazonensis (strain ATCC BAA-1098 / SB2B): hemL, Glutamate-1-semialdehyde 2,1-aminomutase (A1S3U0; by sequence model)
- Shewanella baltica (strain OS155 / ATCC BAA-1091): hemL, Glutamate-1-semialdehyde 2,1-aminomutase (A3D1R5; by sequence model)
- Shewanella baltica (strain OS185): hemL, Glutamate-1-semialdehyde 2,1-aminomutase (A6WKL6; by sequence model)
- Shewanella baltica (strain OS195): hemL, Glutamate-1-semialdehyde 2,1-aminomutase (A9L5J5; by sequence model)
- Shewanella baltica (strain OS223): hemL, Glutamate-1-semialdehyde 2,1-aminomutase (B8EBU3; by sequence model)
- Shewanella denitrificans (strain OS217 / ATCC BAA-1090 / DSM 15013): hemL, Glutamate-1-semialdehyde 2,1-aminomutase (Q12KC8; by sequence model)
- Shewanella frigidimarina (strain NCIMB 400): hemL, Glutamate-1-semialdehyde 2,1-aminomutase (Q07YU5; by sequence model)
- Shewanella halifaxensis (strain HAW-EB4): hemL, Glutamate-1-semialdehyde 2,1-aminomutase (B0TIQ0; by sequence model)
- Shewanella loihica (strain ATCC BAA-1088 / PV-4): hemL, Glutamate-1-semialdehyde 2,1-aminomutase (A3QBN5; by sequence model)
- Shewanella oneidensis (strain ATCC 700550 / JCM 31522 / CIP 106686 / LMG 19005 / NCIMB 14063 / MR-1): hemL, Glutamate-1-semialdehyde 2,1-aminomutase (Q8EHC8; by sequence model)
- Shewanella pealeana (strain ATCC 700345 / ANG-SQ1): hemL, Glutamate-1-semialdehyde 2,1-aminomutase (A8H164; by sequence model)
- Shewanella piezotolerans (strain WP3 / JCM 13877): hemL, Glutamate-1-semialdehyde 2,1-aminomutase (B8CJG4; by sequence model)
- Shewanella putrefaciens (strain CN-32 / ATCC BAA-453): hemL, Glutamate-1-semialdehyde 2,1-aminomutase (A4Y4G4; by sequence model)
- Shewanella sediminis (strain HAW-EB3): hemL, Glutamate-1-semialdehyde 2,1-aminomutase (A8FS76; by sequence model)
- Shewanella sp. (strain ANA-3): hemL, Glutamate-1-semialdehyde 2,1-aminomutase (A0KZS6; by sequence model)
- Shewanella sp. (strain MR-4): hemL, Glutamate-1-semialdehyde 2,1-aminomutase (Q0HG53; by sequence model)
- Shewanella sp. (strain MR-7): hemL, Glutamate-1-semialdehyde 2,1-aminomutase (Q0HSE6; by sequence model)
- Shewanella sp. (strain W3-18-1): hemL, Glutamate-1-semialdehyde 2,1-aminomutase (A1RMG7; by sequence model)
- Shewanella woodyi (strain ATCC 51908 / MS32): hemL, Glutamate-1-semialdehyde 2,1-aminomutase (B1KHF6; by sequence model)
- Shigella boydii serotype 18 (strain CDC 3083-94 / BS512): hemL, Glutamate-1-semialdehyde 2,1-aminomutase (B2U2Z9; by sequence model)
- Shigella boydii serotype 4 (strain Sb227): hemL, Glutamate-1-semialdehyde 2,1-aminomutase (Q325Y5; by sequence model)
- Shigella dysenteriae serotype 1 (strain Sd197): hemL, Glutamate-1-semialdehyde 2,1-aminomutase (Q32JV4; by sequence model)
- Shigella flexneri: hemL, Glutamate-1-semialdehyde 2,1-aminomutase (Q821C1; by sequence model)
- Shigella flexneri serotype 5b (strain 8401): hemL, Glutamate-1-semialdehyde 2,1-aminomutase (Q0T852; by sequence model)
- Shigella sonnei (strain Ss046): hemL, Glutamate-1-semialdehyde 2,1-aminomutase (Q3Z5K3; by sequence model)
- Shouchella clausii (strain KSM-K16) (Alkalihalobacillus clausii): hemL2, Glutamate-1-semialdehyde 2,1-aminomutase 2 (Q5WEP8; by sequence model); hemL1, Glutamate-1-semialdehyde 2,1-aminomutase 1 (Q5WIE9; by sequence model)
- Sodalis glossinidius (strain morsitans): hemL, Glutamate-1-semialdehyde 2,1-aminomutase (Q2NVQ0; by sequence model)
- Solanum lycopersicum (Tomato) (Lycopersicon esculentum): Glutamate-1-semialdehyde 2,1-aminomutase, chloroplastic (Q40147)
- Solibacter usitatus (strain Ellin6076): hemL, Glutamate-1-semialdehyde 2,1-aminomutase (Q01YQ2; by sequence model)
- Sorangium cellulosum (strain So ce56) (Polyangium cellulosum (strain So ce56)): hemL, Glutamate-1-semialdehyde 2,1-aminomutase (A9GDD3; by sequence model)
- Staphylococcus aureus: hemL1, Glutamate-1-semialdehyde 2,1-aminomutase 1 (P0C1P8)
- Staphylococcus aureus (strain COL): hemL2, Glutamate-1-semialdehyde 2,1-aminomutase 2 (Q5HER0; by sequence model); hemL1, Glutamate-1-semialdehyde 2,1-aminomutase 1 (Q5HFA5; by sequence model)
- Staphylococcus aureus (strain JH1): hemL1, Glutamate-1-semialdehyde 2,1-aminomutase 1 (A6U2D5; by sequence model); hemL2, Glutamate-1-semialdehyde 2,1-aminomutase 2 (A6U2W8; by sequence model)
- Staphylococcus aureus (strain JH9): hemL1, Glutamate-1-semialdehyde 2,1-aminomutase 1 (A5ITJ2; by sequence model); hemL2, Glutamate-1-semialdehyde 2,1-aminomutase 2 (A5IU30; by sequence model)
- Staphylococcus aureus (strain MRSA252): hemL2, Glutamate-1-semialdehyde 2,1-aminomutase 2 (Q6GFJ3; by sequence model); hemL1, Glutamate-1-semialdehyde 2,1-aminomutase 1 (Q6GG38; by sequence model)
- Staphylococcus aureus (strain MSSA476): hemL2, Glutamate-1-semialdehyde 2,1-aminomutase 2 (Q6G870; by sequence model); hemL1, Glutamate-1-semialdehyde 2,1-aminomutase 1 (Q6G8Q8; by sequence model)
- Staphylococcus aureus (strain MW2): hemL2, Glutamate-1-semialdehyde 2,1-aminomutase 2 (Q8NVU6; by sequence model); hemL1, Glutamate-1-semialdehyde 2,1-aminomutase 1 (Q8NW75; by sequence model)
- Staphylococcus aureus (strain Mu3 / ATCC 700698): hemL1, Glutamate-1-semialdehyde 2,1-aminomutase 1 (A7X388; by sequence model); hemL2, Glutamate-1-semialdehyde 2,1-aminomutase 2 (A7X3X9; by sequence model)
- Staphylococcus aureus (strain Mu50 / ATCC 700699): hemL1, Glutamate-1-semialdehyde 2,1-aminomutase 1 (P63508; by sequence model); hemL2, Glutamate-1-semialdehyde 2,1-aminomutase 2 (Q99T15; by sequence model)
- Staphylococcus aureus (strain N315): hemL1, Glutamate-1-semialdehyde 2,1-aminomutase 1 (P99096; by sequence model); hemL2, Glutamate-1-semialdehyde 2,1-aminomutase 2 (Q7A4T5; by sequence model)
- Staphylococcus aureus (strain NCTC 8325 / PS 47): hemL1, Glutamate-1-semialdehyde 2,1-aminomutase 1 (Q2FXR4); hemL2, Glutamate-1-semialdehyde 2,1-aminomutase 2 (Q2G283; by sequence model)
- Staphylococcus aureus (strain Newman): hemL1, Glutamate-1-semialdehyde 2,1-aminomutase 1 (A6QHK1; by sequence model); hemL2, Glutamate-1-semialdehyde 2,1-aminomutase 2 (A6QI46; by sequence model)
- Staphylococcus aureus (strain USA300 / TCH1516): hemL2, Glutamate-1-semialdehyde 2,1-aminomutase 2 (A8YY36; by sequence model); hemL1, Glutamate-1-semialdehyde 2,1-aminomutase 1 (A8Z2I8; by sequence model)
- Staphylococcus aureus (strain USA300): hemL2, Glutamate-1-semialdehyde 2,1-aminomutase 2 (Q2FFN1; by sequence model); hemL1, Glutamate-1-semialdehyde 2,1-aminomutase 1 (Q2FG69; by sequence model)
- Staphylococcus aureus (strain bovine RF122 / ET3-1): hemL1, Glutamate-1-semialdehyde 2,1-aminomutase 1 (Q2YTC2; by sequence model); hemL2, Glutamate-1-semialdehyde 2,1-aminomutase 2 (Q2YU22; by sequence model)
- Staphylococcus carnosus (strain TM300): hemL2, Glutamate-1-semialdehyde 2,1-aminomutase 2 (B9DMX3; by sequence model); hemL1, Glutamate-1-semialdehyde 2,1-aminomutase 1 (B9DND8; by sequence model)
- Staphylococcus epidermidis (strain ATCC 12228 / FDA PCI 1200): hemL1, Glutamate-1-semialdehyde 2,1-aminomutase 1 (Q8CNZ1; by sequence model); hemL2, Glutamate-1-semialdehyde 2,1-aminomutase 2 (Q8CRW7; by sequence model)
- Staphylococcus epidermidis (strain ATCC 35984 / DSM 28319 / BCRC 17069 / CCUG 31568 / BM 3577 / RP62A): hemL2, Glutamate-1-semialdehyde 2,1-aminomutase 2 (Q5HN71; by sequence model); hemL1, Glutamate-1-semialdehyde 2,1-aminomutase 1 (Q5HNN6; by sequence model)
- Staphylococcus haemolyticus (strain JCSC1435): hemL2, Glutamate-1-semialdehyde 2,1-aminomutase 2 (Q4L706; by sequence model); hemL1, Glutamate-1-semialdehyde 2,1-aminomutase 1 (Q4L7G9; by sequence model)
- Staphylococcus saprophyticus subsp. saprophyticus (strain ATCC 15305 / DSM 20229 / NCIMB 8711 / NCTC 7292 / S-41): hemL2, Glutamate-1-semialdehyde 2,1-aminomutase 2 (Q49Y99; by sequence model); hemL1, Glutamate-1-semialdehyde 2,1-aminomutase 1 (Q49YQ9; by sequence model)
- Stenotrophomonas maltophilia (strain K279a): hemL, Glutamate-1-semialdehyde 2,1-aminomutase (B2FT35; by sequence model)
- Stenotrophomonas maltophilia (strain R551-3): hemL, Glutamate-1-semialdehyde 2,1-aminomutase (B4SI23; by sequence model)
- Streptococcus sanguinis (strain SK36): hemL, Glutamate-1-semialdehyde 2,1-aminomutase (A3CL81; by sequence model)
- Streptomyces avermitilis (strain ATCC 31267 / DSM 46492 / JCM 5070 / NBRC 14893 / NCIMB 12804 / NRRL 8165 / MA-4680): hemL, Glutamate-1-semialdehyde 2,1-aminomutase (Q82E21; by sequence model)
- Streptomyces coelicolor (strain ATCC BAA-471 / A3(2) / M145): hemL, Glutamate-1-semialdehyde 2,1-aminomutase (Q9F2S0; by sequence model)
- Streptomyces griseus subsp. griseus (strain JCM 4626 / CBS 651.72 / NBRC 13350 / KCC S-0626 / ISP 5235): hemL, Glutamate-1-semialdehyde 2,1-aminomutase (B1VTD1; by sequence model)
- Stutzerimonas stutzeri (strain A1501) (Pseudomonas stutzeri): hemL, Glutamate-1-semialdehyde 2,1-aminomutase (A4VQY0; by sequence model)
- Sulfolobus acidocaldarius (strain ATCC 33909 / DSM 639 / JCM 8929 / NBRC 15157 / NCIMB 11770): hemL, Glutamate-1-semialdehyde 2,1-aminomutase (Q4JAM7; by sequence model)
- Sulfurihydrogenibium azorense (strain DSM 15241 / OCM 825 / Az-Fu1): hemL, Glutamate-1-semialdehyde 2,1-aminomutase (C1DUY4; by sequence model)
- Sulfurihydrogenibium sp. (strain YO3AOP1): hemL, Glutamate-1-semialdehyde 2,1-aminomutase (B2V5U0; by sequence model)
- Sulfurimonas denitrificans (strain ATCC 33889 / DSM 1251) (Thiomicrospira denitrificans (strain ATCC 33889 / DSM 1251)): hemL, Glutamate-1-semialdehyde 2,1-aminomutase (Q30RJ4; by sequence model)
- Sulfurisphaera tokodaii (strain DSM 16993 / JCM 10545 / NBRC 100140 / 7) (Sulfolobus tokodaii): hemL, Glutamate-1-semialdehyde 2,1-aminomutase (Q976H2)
- Sulfurovum sp. (strain NBC37-1): hemL, Glutamate-1-semialdehyde 2,1-aminomutase (A6Q9P9; by sequence model)
- Symbiobacterium thermophilum (strain DSM 24528 / JCM 14929 / IAM 14863 / T): hemL, Glutamate-1-semialdehyde 2,1-aminomutase (Q67KM3; by sequence model)
- Synechococcus elongatus (strain ATCC 33912 / PCC 7942 / FACHB-805) (Anacystis nidulans R2): hemL, Glutamate-1-semialdehyde 2,1-aminomutase (Q31QJ2; by sequence model)
- Synechococcus sp. (strain ATCC 27144 / PCC 6301 / SAUG 1402/1) (Anacystis nidulans): hemL, Glutamate-1-semialdehyde 2,1-aminomutase (P24630)
- Synechococcus sp. (strain CC9311): hemL, Glutamate-1-semialdehyde 2,1-aminomutase (Q0I8G1; by sequence model)
- Synechococcus sp. (strain CC9605): hemL, Glutamate-1-semialdehyde 2,1-aminomutase (Q3ALU9; by sequence model)
- Synechococcus sp. (strain CC9902): hemL, Glutamate-1-semialdehyde 2,1-aminomutase (Q3AWP4; by sequence model)
- Synechococcus sp. (strain JA-2-3B'a(2-13)) (Cyanobacteria bacterium Yellowstone B-Prime): hemL, Glutamate-1-semialdehyde 2,1-aminomutase (Q2JMP7; by sequence model)
- Synechococcus sp. (strain JA-3-3Ab) (Cyanobacteria bacterium Yellowstone A-Prime): hemL, Glutamate-1-semialdehyde 2,1-aminomutase (Q2JS70; by sequence model)
- Synechococcus sp. (strain RCC307): hemL, Glutamate-1-semialdehyde 2,1-aminomutase (A5GUJ2; by sequence model)
- Synechococcus sp. (strain WH7803): hemL, Glutamate-1-semialdehyde 2,1-aminomutase (A5GMT2; by sequence model)
- Synechocystis sp. (strain ATCC 27184 / PCC 6803 / Kazusa): hemL, Glutamate-1-semialdehyde 2,1-aminomutase (Q55665)
- Syntrophobacter fumaroxidans (strain DSM 10017 / MPOB): hemL, Glutamate-1-semialdehyde 2,1-aminomutase (A0LIP3; by sequence model)
- Syntrophomonas wolfei subsp. wolfei (strain DSM 2245B / Goettingen): hemL, Glutamate-1-semialdehyde 2,1-aminomutase (Q0AZ36; by sequence model)
- Syntrophotalea carbinolica (strain DSM 2380 / NBRC 103641 / GraBd1) (Pelobacter carbinolicus): hemL, Glutamate-1-semialdehyde 2,1-aminomutase (Q3A7W5; by sequence model)
- Syntrophus aciditrophicus (strain SB): hemL, Glutamate-1-semialdehyde 2,1-aminomutase (Q2LVW6; by sequence model)
- Teredinibacter turnerae (strain ATCC 39867 / T7901): hemL, Glutamate-1-semialdehyde 2,1-aminomutase (C6AR33; by sequence model)
- Thermobifida fusca (strain YX): hemL, Glutamate-1-semialdehyde 2,1-aminomutase (Q47LB3; by sequence model)
- Thermodesulfovibrio yellowstonii (strain ATCC 51303 / DSM 11347 / YP87): hemL, Glutamate-1-semialdehyde 2,1-aminomutase (B5YHH6; by sequence model)
- Thermomicrobium roseum (strain ATCC 27502 / DSM 5159 / P-2): hemL, Glutamate-1-semialdehyde 2,1-aminomutase (B9L0Q2; by sequence model)
- Thermoplasma acidophilum (strain ATCC 25905 / DSM 1728 / JCM 9062 / NBRC 15155 / AMRC-C165): hemL, Glutamate-1-semialdehyde 2,1-aminomutase (Q9HKM6)
- Thermoplasma volcanium (strain ATCC 51530 / DSM 4299 / JCM 9571 / NBRC 15438 / GSS1): hemL, Glutamate-1-semialdehyde 2,1-aminomutase (Q97B25; by sequence model)
- Thermosipho africanus (strain TCF52B): hemL, Glutamate-1-semialdehyde 2,1-aminomutase (B7IHH3; by sequence model)
- Thermosipho melanesiensis (strain DSM 12029 / CIP 104789 / BI429): hemL, Glutamate-1-semialdehyde 2,1-aminomutase (A6LKX4; by sequence model)
- Thermosynechococcus vestitus (strain NIES-2133 / IAM M-273 / BP-1): hemL, Glutamate-1-semialdehyde 2,1-aminomutase (Q8DLK8; by sequence model)
- Thermus thermophilus (strain ATCC 27634 / DSM 579 / HB8): hemL, Glutamate-1-semialdehyde 2,1-aminomutase (Q5SJS4; by sequence model)
- Thermus thermophilus (strain ATCC BAA-163 / DSM 7039 / HB27): hemL, Glutamate-1-semialdehyde 2,1-aminomutase (Q72K83; by sequence model)
- Thioalkalivibrio sulfidiphilus (strain HL-EbGR7): hemL, Glutamate-1-semialdehyde 2,1-aminomutase (B8GLE4; by sequence model)
- Thiobacillus denitrificans (strain ATCC 25259 / T1): hemL, Glutamate-1-semialdehyde 2,1-aminomutase (Q3SFU6; by sequence model)
- Tolumonas auensis (strain DSM 9187 / NBRC 110442 / TA 4): hemL, Glutamate-1-semialdehyde 2,1-aminomutase (C4LAK4; by sequence model)
- Trichlorobacter lovleyi (strain ATCC BAA-1151 / DSM 17278 / SZ) (Geobacter lovleyi): hemL, Glutamate-1-semialdehyde 2,1-aminomutase (B3E9X0; by sequence model)
- Trichodesmium erythraeum (strain IMS101): hemL, Glutamate-1-semialdehyde 2,1-aminomutase (Q110Z9; by sequence model)
- Trichormus variabilis (strain ATCC 29413 / PCC 7937) (Anabaena variabilis): hemL, Glutamate-1-semialdehyde 2,1-aminomutase (Q3M3B9; by sequence model)
- Tropheryma whipplei (strain TW08/27) (Whipple's bacillus): hemL, Glutamate-1-semialdehyde 2,1-aminomutase (Q83H98; by sequence model)
- Tropheryma whipplei (strain Twist) (Whipple's bacillus): hemL, Glutamate-1-semialdehyde 2,1-aminomutase (Q83FJ5; by sequence model)
- Verminephrobacter eiseniae (strain EF01-2): hemL, Glutamate-1-semialdehyde 2,1-aminomutase (A1WMA0; by sequence model)
- Vesicomyosocius okutanii subsp. Calyptogena okutanii (strain HA): hemL, Glutamate-1-semialdehyde 2,1-aminomutase (A5CXH8; by sequence model)
- Vibrio atlanticus (strain LGP32) (Vibrio splendidus (strain Mel32)): hemL, Glutamate-1-semialdehyde 2,1-aminomutase (B7VJJ5; by sequence model)
- Vibrio campbellii (strain ATCC BAA-1116): hemL, Glutamate-1-semialdehyde 2,1-aminomutase (A7MUU9; by sequence model)
- Vibrio cholerae serotype O1 (strain ATCC 39315 / El Tor Inaba N16961): hemL, Glutamate-1-semialdehyde 2,1-aminomutase (Q9KU97; by sequence model)
- Vibrio cholerae serotype O1 (strain ATCC 39541 / Classical Ogawa 395 / O395): hemL, Glutamate-1-semialdehyde 2,1-aminomutase (A5F945; by sequence model)
- Vibrio cholerae serotype O1 (strain M66-2): hemL, Glutamate-1-semialdehyde 2,1-aminomutase (C3LSN1; by sequence model)
- Vibrio parahaemolyticus serotype O3:K6 (strain RIMD 2210633): hemL, Glutamate-1-semialdehyde 2,1-aminomutase (Q87LY3; by sequence model)
- Vibrio vulnificus (strain CMCP6): hemL, Glutamate-1-semialdehyde 2,1-aminomutase (Q8DBX8; by sequence model)
- Vibrio vulnificus (strain YJ016): hemL, Glutamate-1-semialdehyde 2,1-aminomutase (Q7MHY9; by sequence model)
- Wigglesworthia glossinidia brevipalpis: hemL, Glutamate-1-semialdehyde 2,1-aminomutase (Q8D3C8; by sequence model)
- Wolinella succinogenes (strain ATCC 29543 / DSM 1740 / CCUG 13145 / JCM 31913 / LMG 7466 / NCTC 11488 / FDC 602W) (Vibrio succinogenes): hemL, Glutamate-1-semialdehyde 2,1-aminomutase (Q7M847; by sequence model)
- Xanthomonas campestris pv. campestris (strain 8004): hemL, Glutamate-1-semialdehyde 2,1-aminomutase (Q4UYA7; by sequence model)
- Xanthomonas campestris pv. campestris (strain ATCC 33913 / DSM 3586 / NCPPB 528 / LMG 568 / P 25): hemL, Glutamate-1-semialdehyde 2,1-aminomutase (Q8P5R4; by sequence model)
- Xanthomonas campestris pv. campestris (strain B100): hemL, Glutamate-1-semialdehyde 2,1-aminomutase (B0RP74; by sequence model)
- Xanthomonas citri pv. citri (strain 306): hemL, Glutamate-1-semialdehyde 2,1-aminomutase (Q8PH40; by sequence model)
- Xanthomonas euvesicatoria pv. vesicatoria (strain 85-10) (Xanthomonas campestris pv. vesicatoria): hemL, Glutamate-1-semialdehyde 2,1-aminomutase (Q3BPP7; by sequence model)
- Xanthomonas oryzae pv. oryzae (strain KACC10331 / KXO85): hemL, Glutamate-1-semialdehyde 2,1-aminomutase (Q5H3I5; by sequence model)
- Xanthomonas oryzae pv. oryzae (strain MAFF 311018): hemL, Glutamate-1-semialdehyde 2,1-aminomutase (Q2P6E4; by sequence model)
- Xanthomonas oryzae pv. oryzae (strain PXO99A): hemL, Glutamate-1-semialdehyde 2,1-aminomutase (B2SKS0; by sequence model)
- Xanthomonas phaseoli pv. phaseoli (Xanthomonas campestris pv. phaseoli): hemL, Glutamate-1-semialdehyde 2,1-aminomutase (Q06741)
- Xylella fastidiosa (strain 9a5c): hemL, Glutamate-1-semialdehyde 2,1-aminomutase (Q9PB43; by sequence model)
- Xylella fastidiosa (strain M12): hemL, Glutamate-1-semialdehyde 2,1-aminomutase (B0U328; by sequence model)
- Xylella fastidiosa (strain M23): hemL, Glutamate-1-semialdehyde 2,1-aminomutase (B2I6C2; by sequence model)
- Xylella fastidiosa (strain Temecula1 / ATCC 700964): hemL, Glutamate-1-semialdehyde 2,1-aminomutase (Q87BW3; by sequence model)
- Yersinia enterocolitica serotype O:8 / biotype 1B (strain NCTC 13174 / 8081): hemL, Glutamate-1-semialdehyde 2,1-aminomutase (A1JJQ1; by sequence model)
- Yersinia pestis: hemL, Glutamate-1-semialdehyde 2,1-aminomutase (Q8ZBL9; by sequence model)
- Yersinia pestis (strain Pestoides F): hemL, Glutamate-1-semialdehyde 2,1-aminomutase (A4TPW6; by sequence model)
- Yersinia pestis bv. Antiqua (strain Angola): hemL, Glutamate-1-semialdehyde 2,1-aminomutase (A9R1E6; by sequence model)
- Yersinia pestis bv. Antiqua (strain Antiqua): hemL, Glutamate-1-semialdehyde 2,1-aminomutase (Q1C3X1; by sequence model)
- Yersinia pestis bv. Antiqua (strain Nepal516): hemL, Glutamate-1-semialdehyde 2,1-aminomutase (Q1CLU7; by sequence model)
- Yersinia pseudotuberculosis serotype I (strain IP32953): hemL, Glutamate-1-semialdehyde 2,1-aminomutase (Q66EF1; by sequence model)
- Yersinia pseudotuberculosis serotype IB (strain PB1/+): hemL, Glutamate-1-semialdehyde 2,1-aminomutase (B2K547; by sequence model)
- Yersinia pseudotuberculosis serotype O:1b (strain IP 31758): hemL, Glutamate-1-semialdehyde 2,1-aminomutase (A7FM09; by sequence model)
- Yersinia pseudotuberculosis serotype O:3 (strain YPIII): hemL, Glutamate-1-semialdehyde 2,1-aminomutase (B1JK22; by sequence model)

Literature: PMID:1445864, PMID:8973563, PMID:1730703, PMID:8519748, PMID:9144156
